superpathway of isoflavonoids (via naringenin)

Organisms with evidence: Petroselinum crispum, Equisetum arvense, Oryza sativa, Ocimum basilicum, Oryza sativa Japonica Group, Gerbera hybrid cultivar, Glycine max, Glycyrrhiza echinata, Medicago truncatula
Source: MetaCyc
The source copy stores no step order; order and directions below are inferred from shared metabolites.

Reactions in order:
1. (2S)-naringenin + 2-oxoglutarate + oxygen => apigenin + succinate + CO2 + H2O + H+ (EC 1.14.20.5; RXN-7686)
   enzyme: flavone synthase, gene not recorded
   enzyme: naringenin 2-oxoglutarate oxygen oxidoreductase, gene not recorded (protein flavone synthase I); activated by L-ascorbate, Fe2+
   enzyme: naringenin,2-oxoglutarate oxygen oxidoreductase [Petroselinum crispum], encoded by FNSI (Q7XZQ8); cofactors: Fe2+, L-ascorbate; inhibited by 2,4-pyridinedicarboxylate, Zn2+, Cu2+
   enzyme: naringenin,2-oxoglutarate oxygen oxidoreductase [Equisetum arvense], encoded by FNS
   enzyme: naringenin,2-oxoglutarate oxygen oxidoreductase [Oryza sativa], encoded by FNS I-1
2. (2S)-naringenin + a reduced [NADPH-hemoprotein reductase] + oxygen => apigenin + an oxidized [NADPH-hemoprotein reductase] + 2 H2O + H+ (EC 1.14.19.76; RXN-7650)
   enzyme: apigenin synthase II [Ocimum basilicum], encoded by CYP93B23 (M1L7D1)
   enzyme: apigenin synthase [Oryza sativa], encoded by CYP93G1 (Os04g0101400)
   enzyme: apigenin synthase II, gene not recorded (protein flavone synthase II); inhibited by Fe2+, ancymidol
   enzyme: apigenin synthase II [Gerbera hybrid cultivar], encoded by CYP93B2
3. apigenin + 2 reduced [NADPH-hemoprotein reductase] + H+ + oxygen => 2,4',5,7-tetrahydroxyisoflavanone + 2 oxidized [NADPH-hemoprotein reductase] + H2O (EC 1.14.14.87; RXN-7750)
   enzyme: apigenin,NADPH:oxygen oxidoreductase, gene not recorded (protein isoflavone synthase)
   enzyme: apigenin,NADPH:oxygen oxidoreductase [Glycine max], encoded by CYP93C1v2
   follows step 1
4. (2S)-naringenin + oxygen + a reduced [NADPH-hemoprotein reductase] => 2,4',5,7-tetrahydroxyisoflavanone + an oxidized [NADPH-hemoprotein reductase] + H2O (EC 1.14.14.87; RXN-1541)
   enzyme: naringenin,NADPH:oxygen oxidoreductase, gene not recorded (protein isoflavone synthase); inhibited by ancymidol, ketoconazole, BAS 978, tetcyclacis
   enzyme: naringenin,NADPH:oxygen oxidoreductase [Glycine max], encoded by CYP93C1v2
5. 2,4',5,7-tetrahydroxyisoflavanone => genistein + H2O + H+ (EC 4.2.1.105; RXN-3303)
   enzyme: 2-hydroxyisoflavanone naringenin hydro-lyase (genistein-forming), gene not recorded (protein 2-hydroxyisoflavanone dehydratase)
   enzyme: 2-hydroxyisoflavanone hydro-lyase_genistein-forming), gene not recorded (protein 2-hydroxyisoflavanone dehydratase)
   enzyme: 2-hydroxyisoflavanone hydro-lyase_genistein-forming) [Glycine max], encoded by HIDH
   follows step 3
6. genistein + a reduced [NADPH-hemoprotein reductase] + oxygen => 2'-hydroxygenistein + an oxidized [NADPH-hemoprotein reductase] + H2O (EC 1.14.14.90; RXN-7141)
   enzyme: genistein 2'-hydroxylase, gene not recorded (protein isoflavone 2'-hydroxylase)
   enzyme: genistein,NADPH:oxygen oxidoreductase (2-hydroxylating), gene not recorded (protein isoflavone-2'-hydroxylase)
   enzyme: genistein 2'-hydroxylase [Glycyrrhiza echinata], encoded by CYP81E1
7. 2'-hydroxygenistein + NADPH + H+ => dalbergioidin + NADP+ (EC 1.3.1.51; RXN-7224)
   enzyme: 2'-hydroxydaidzein reductase, gene not recorded (protein isoflavone reductase)
   enzyme: 2'-hydroxydaidzein reductase [Glycine max], encoded by IFR; located in cytoplasm
8. dalbergioidin + prenyl diphosphate => kievitone + diphosphate (RXN-7225)
   no enzyme is linked to this step in the database
9. 2'-hydroxygenistein + prenyl diphosphate => 2,3-dehydrokievitone + diphosphate (EC 2.5.1.-; RXN-7226)
   enzyme: 2,3-dehydrokievitone synthatase, gene not recorded (protein DMAPP:isoflavone dimethylallyl transferase)
   follows step 6
10. H+ + 2,3-dehydrokievitone + NADPH => kievitone + NADP+ (RXN-7227)
   no enzyme is linked to this step in the database
11. S-adenosyl-L-methionine + genistein => H+ + biochanin-A + S-adenosyl-L-homocysteine (EC 2.1.1.46; RXN-3645)
   enzyme: genistein 4'-O-methyltransferase, gene not recorded (protein flavonoid 4'-O-methyltransferase); inhibited by mercuriphenyl acetate, iodoacetamide
   enzyme: isoflavone-4'-O-methyltransferase, gene not recorded
   follows step 5
12. S-adenosyl-L-methionine + 2,4',5,7-tetrahydroxyisoflavanone => 2,5,7-trihydroxy-4'-methoxyisoflavanone + S-adenosyl-L-homocysteine + H+ (EC 2.1.1.-; RXN-5501)
   no enzyme is linked to this step in the database
   follows step 4, 3
13. 2,5,7-trihydroxy-4'-methoxyisoflavanone => biochanin-A + H2O + H+ (RXN-5502)
   enzyme: 2,7,5-trihydroxy-4'-methoxyisoflavanone dehydratase, gene not recorded
   enzyme: 2,7,5-trihydroxy-4'-methoxyisoflavanone dehydratase [Glycyrrhiza echinata], encoded by HIDM
14. biochanin-A + oxygen + a reduced [NADPH-hemoprotein reductase] => pratensein + an oxidized [NADPH-hemoprotein reductase] + H2O (EC 1.14.14.88; RXN-3761)
   enzyme: isoflavone 3'-hydroxylase, gene not recorded; activated by tetcyclacis (allosteric), BAS 110 (allosteric), juglone (allosteric)
   enzyme: biochanin-A,NADPH:oxygen oxidoreductase (2-hydroxylating), gene not recorded (protein isoflavone 3'-hydroxylase)
   enzyme: isoflavone 3'-hydroxylase [Medicago truncatula], encoded by CYP81E9; located in perinuclear space, endoplasmic reticulum
   follows step 11
15. 2'-hydroxygenistein + prenyl diphosphate => luteone + diphosphate (EC 2.5.1.-; RXN-7142)
   enzyme: 2-hydroxygenistein dimethylallyl transferase, gene not recorded (protein DMAPP:isoflavone dimethylallyl transferase)
   follows step 6
16. 2'-hydroxygenistein + prenyl diphosphate => phaseoluteone + diphosphate (EC 2.5.1.-; RXN-7779)
   no enzyme is linked to this step in the database
   follows step 6
17. S-adenosyl-L-methionine + genistein => prunetin + S-adenosyl-L-homocysteine (EC 2.1.1.150; RXN-3642)
   enzyme: isoflavone-7-O-methyltransferase, gene not recorded
   follows step 5
18. genistein + prenyl diphosphate => wighteone + diphosphate (EC 2.5.1.-; RXN-7143)
   enzyme: genistein dimethylallyl transferase, gene not recorded (protein DMAPP:isoflavone dimethylallyl transferase)
   follows step 5
19. genistein + prenyl diphosphate => isowighteone + diphosphate (EC 2.5.1.-; RXN-7780)
   no enzyme is linked to this step in the database
   follows step 5
20. genistein + prenyl diphosphate => lupiwighteone + diphosphate (EC 2.5.1.-; RXN-7781)
   no enzyme is linked to this step in the database
   follows step 5

Genes (12): FNSI, FNS, FNS I-1, CYP93B23, CYP93G1, CYP93B2, CYP93C1v2, HIDH, CYP81E1, IFR, HIDM, CYP81E9

Identifier: PWY-3097
Pathway class: Isoflavonoid Biosynthesis
Sub-pathways: isoflavonoid biosynthesis II; kievitone biosynthesis; wighteone and luteone biosynthesis
Linked pathways: (2S)-naringenin -> flavonoid biosynthesis
Expected taxonomic range: Fabaceae
Expected taxonomic range: Fabaceae
